Left side:
- alpha-muricholate [α-muricholate]: CHEBI:134116; formula C24H39O5, charge -1; SMILES C[C@H](CCC(=O)[O-])[C@H]1CC[C@H]2[C@@H]3[C@H](O)[C@@H](O)[C@@H]4C[C@H](O)CC[C@]4(C)[C@H]3CC[C@]12C
- 3'-phosphoadenylyl sulfate [3'-phosphonato-5'-adenylyl sulfate(4−)]: CHEBI:58339; formula C10H11N5O13P2S, charge -4; SMILES Nc1ncnc2c1ncn2[C@@H]1O[C@H](COP(=O)([O-])OS(=O)(=O)[O-])[C@@H](OP(=O)([O-])[O-])[C@H]1O
Right side:
- alpha-muricholate 7-sulfate [α-muricholate 7-sulfate(2−)]: CHEBI:172398; formula C24H38O8S, charge -2; SMILES C[C@H](CCC(=O)[O-])[C@H]1CC[C@H]2[C@@H]3[C@H](OS(=O)(=O)[O-])[C@@H](O)[C@@H]4C[C@H](O)CC[C@]4(C)[C@H]3CC[C@]12C
- adenosine 3',5'-bisphosphate [adenosine 3',5'-bismonophosphate(4−)]: CHEBI:58343; formula C10H11N5O10P2, charge -4; SMILES Nc1ncnc2c1ncn2[C@@H]1O[C@H](COP(=O)([O-])[O-])[C@@H](OP(=O)([O-])[O-])[C@H]1O
- H(+) [hydron]: CHEBI:15378; formula H, charge 1; SMILES [H+]
Reaction SMILES (left to right): [H][C@@]12CC[C@]([H])([C@H](C)CCC(=O)[O-])[C@@]1(C)CC[C@]1([H])[C@@]3(C)CC[C@@H](O)C[C@@]3([H])[C@H](O)[C@@H](O)[C@@]21[H].NC1=NC=NC2=C1N=CN2[C@@H]1O[C@H](COP(=O)([O-])OS(=O)(=O)[O-])[C@@H](OP(=O)([O-])[O-])[C@H]1O>>[H][C@@]12CC[C@]([H])([C@H](C)CCC(=O)[O-])[C@@]1(C)CC[C@]1([H])[C@@]3(C)CC[C@@H](O)C[C@@]3([H])[C@H](O)[C@@H](OS(=O)(=O)[O-])[C@@]21[H].NC1=NC=NC2=C1N=CN2[C@@H]1O[C@H](COP(=O)([O-])[O-])[C@@H](OP(=O)([O-])[O-])[C@H]1O.[H+]
Status: approved, chemically balanced.

Enzymes curated in Swiss-Prot (1 proteins, 1 organisms):
- Mus musculus (Mouse): Sult2a8, Sulfotransferase 2A8 (Q8BGL3; physiological direction left-to-right; experimental; PMID:28442498, PMID:29685090)

Literature: PMID:28442498

These participants make up RHEA:67572: alpha-muricholate + 3'-phosphoadenylyl sulfate = alpha-muricholate 7-sulfate + adenosine 3',5'-bisphosphate + H(+)
